Elongation of (very) long chain fatty acids
Organism: Mus musculus. WikiPathways WP4491.
Classified as: fatty acid elongation pathway; fatty acid metabolic pathway; fatty acid biosynthetic pathway

This pathway depicts the key steps in (very) long-chain fatty acid biosynthesis, belonging to the n-10, 9 and 7 series (counting first double bond from the methyl side).
These are mainly synthesised from palmitic acid (C16:0), which is produced by FAS (fatty acid synthase). 
The n-6 and 3 series can only be obtained from precursors in food.
The elongation steps (addition of carbohydrates, increasing length of tail) are carried out by several Elovl-proteins.
The desaturation (removal of hydrogens, creating double bonds within the tail) are possible by SCDs and Fads (where is position of the double bound addition is indicated after delta, counting from the COOH side).

Interactions (the order is not curated; it follows the arrows of the diagram):
1. Excess carbohydrates leads to C16:0 (catalysed by Fas (Fasn))
2. C16:0 is converted to C16:1 (catalysed by Fads2)
3. C16:0 is converted to C16:1 (catalysed by SCD3, (SCD1, SCD2, SCD4))
4. C16:0 is converted to C18:0 (catalysed by Elovl6)
5. C16:1 is converted to C18:1 (catalysed by (Elovl6, Elovl5); PMID 30728499)
6. C16:1 is converted to C18:1 (catalysed by (Elovl6, Elovl5))
7. C16:1 is converted to C16:2 (catalysed by Fads2 ?)
8. C16:2 is converted to C18:2
9. C18:2 leads to C18:3 (dashed line)
10. C18:3 leads to C20:3 (dashed line)
11. C18:0 is converted to C18:1 (catalysed by SCD1, (SCD2, SCD4))
12. C18:0 is converted to C20:0 (catalysed by (Elovl3, Elovl1, Elovl7))
13. C18:1 is converted to C18:2 (catalysed by Fads2)
14. C18:1 is converted to C20:1 (catalysed by Elovl3)
15. C18:2 is converted to C20:2 (catalysed by Elovl5)
16. C20:2 is converted to C20:3 (catalysed by Fads1)
17. C20:3 is converted to C22:3
18. C20:1 is converted to C22:1 (catalysed by Elovl3)
19. C22:1 is converted to C24:1 (catalysed by Elovl3)
20. C20:0 is converted to C22:0 (catalysed by (Elovl3, Elovl1, Elovl7))
21. C22:0 is converted to C24:0 (catalysed by (Elovl3, Elovl1, Elovl7))
22. C24:0 is converted to C26:0 (catalysed by (Elovl3, Elovl1))
23. C26:0 is converted to C28:0 (catalysed by Elovl4)
24. C28:0 is converted to C30:0 (catalysed by Elovl4)
25. DIET leads to C18:2
26. DIET leads to C18:3
27. C18:2 is converted to C18:3 (catalysed by Fads2)
28. C18:2 is converted to C18:3 (catalysed by delta-5 ? (Fads1); dashed line)
29. C20:2 is converted to C20:3
30. C20:3 is converted to C20:4 (catalysed by Fads1)
31. C20:4 is converted to C22:4 (catalysed by (Elovl5, Elovl2))
32. C22:4 is converted to C24:4 (catalysed by Elovl2)
33. C24:4 is converted to C24:5 (catalysed by Fads2)
34. C24:5 leads to C34:5 (catalysed by (Elovl4, Elovl2); dashed line; Multistep process)
35. C24:5 is converted to C22:5 (catalysed by Perox. beta-ox)
36. C18:3 is converted to C20:3 (catalysed by Elovl5)
37. C18:3 is converted to C20:3 (dashed line)
38. C18:3 is converted to C18:4 (catalysed by Fads2)
39. C18:4 is converted to C20:4 (catalysed by Elovl5)
40. C20:4 is converted to C20:5 (catalysed by Fads1)
41. C20:5 is converted to C22:5 (catalysed by (Elovl5, Elovl2))
42. C22:5 is converted to C24:5 (catalysed by Elovl2)
43. C24:5 is converted to C24:6 (catalysed by Fads2)
44. C24:6 is converted to C22:6 (catalysed by Perox. beta-ox)
45. C24:6 leads to C34:6 (catalysed by (Elovl4, Elovl2); dashed line; Multistep process)
46. C20:3 is converted to C20:4 (catalysed by Fads2)

Genes and proteins (14): Fads2, Elovl6, Fasn, Elovl5, Fads1, Elovl3, Scd3, Scd1, Scd2, Scd4, Elovl1, Elovl7, Elovl4, Elovl2

Metabolites: C18:2 (LIPID MAPS LMFA01030120), C16:1 (LIPID MAPS LMFA01030267), C18:2 (LIPID MAPS LMFA01030116), C20:2 (LIPID MAPS LMFA01031043), Excess carbohydrates (Wikidata Q11358), C18:1 (LIPID MAPS LMFA01030070), C16:0 (LIPID MAPS LMFA01010001), C18:0 (LIPID MAPS LMFA01010018), C20:0 (LIPID MAPS LMFA01010020), C16:1 (LIPID MAPS LMFA01030056), C18:1 (LIPID MAPS LMFA01030076), C16:2 (LIPID MAPS LMFA01030273), C18:3, C20:3 (LIPID MAPS LMFA01030384), C18:2 (LIPID MAPS LMFA01030332), C20:2 (LIPID MAPS LMFA01030377), C20:3 (LIPID MAPS LMFA01030381), C22:3 (LIPID MAPS LMFA01030411), C18:1 (LIPID MAPS LMFA01030002), C20:1 (LIPID MAPS LMFA01030085), C22:1 (LIPID MAPS LMFA01030089), C24:1 (LIPID MAPS LMFA01030092), C22:0 (LIPID MAPS LMFA01010022), C24:0 (LIPID MAPS LMFA01010024), C26:0 (LIPID MAPS LMFA01010026), C28:0 (LIPID MAPS LMFA01010028), C30:0 (LIPID MAPS LMFA01010030), C18:3 (LIPID MAPS LMFA01030152), C18:3 (LIPID MAPS LMFA01030141), C18:3 (LIPID MAPS LMFA01030344), C20:3 (LIPID MAPS LMFA01030158), C20:3 (LIPID MAPS LMFA01030386), C20:4 (LIPID MAPS LMFA01030001), C22:4 (LIPID MAPS LMFA01030178), C24:4 (LIPID MAPS LMFA01030819), C24:5 (LIPID MAPS LMFA01030820), C22:5 (LIPID MAPS LMFA04000064), C34:5 (LIPID MAPS LMFA01030849), C18:4 (LIPID MAPS LMFA01030357), C20:4 (LIPID MAPS LMFA01030818), C20:5 (LIPID MAPS LMFA01030759), C22:5 (LIPID MAPS LMFA04000044), C24:5 (LIPID MAPS LMFA01030821), C24:6 (LIPID MAPS LMFA01030822), C22:6 (LIPID MAPS LMFA01030185), C20:3 (LIPID MAPS LMFA01030378), C34:6 (LIPID MAPS LMFA01030842)

Diagram labels: Delta-6 Double bond; omega 10 (or n-10) family; Delta-9 Double bond; omega 7 (or n-7) family; Existance of this lipids in samples is uncertain; Delta-5 Double bond; omega 9 (or n-9) family; Saturated fatty acids; omega 6 (or n-6) family; (delta7,11,14); omega 3 (or n-3) family; Delta-8 Double bond
Notes on components:
- C18:2: AKA Linoleic Acid
- C16:1: CCCCCCCCCC=CCCCCC(=O)O C16:1 (omega-10)
- C16:1: AKA Sapienic acid
- C18:2: CCCCCCC=CCC=CCCCCCCC(=O)O C18:2 (omega-7)(delta6)
- C18:2: 8Z,11Z-octadecadienoic acid
- Fads2: Annotated for gene, since:"Fatty acid desaturase 2 (FADS2) is encoded by the FADS2 gene, the associated enzyme is sometimes known as FADS2 as well.[5][6] Its main associated enzyme is Delta 6 desaturase (D6D) however the human enzyme been shown to also catalyze some delta-8 and delta-4 desaturases in spite of naming conventions."(source: Wikipedia)
- C20:2: CCCCCC=CCC=CCCCCCCCCCC(=O)O dihomoLinoleic Acid; C20:2 (omega 6)
- C18:1: CCCCCCCCCC=CCCCCCCC(=O)O C18:1 (omega-10)
- C18:1: cis-8-oleic acid, cis-8-octadecenoic acid
- C16:0: AKA Palmitic Acid
- C18:0: AKA Stearic acid
- C20:0: AKA Arachidic acid
- C16:1: CCCCCCCCC=CCCCCCC(=O)O C16:1 (omega-9)
- C16:1: AKA Palmitoleic acid
- C18:1: CCCCCCCCC=CCCCCCCCC(=O)O C18:1 (omega-9)
- C18:1: AKA Vaccenic acid
- C16:2: CCCCCCC=CCC=CCCCCC(=O)O C16:2 (omega-7)(delta6)
- C16:2: 6Z,9Z-hexadecadienoic acid
- C18:3: Existance of this lipids in samples is uncertain; not part of LIPID MAPS, therefore not annotated
- C18:2: CCCCCCCCC=CCC=CCCCCC(=O)O C18:2 (omega-9)(delta6)
- C18:2: 6Z,9Z-octadecadienoic acid
- C20:2: CCCCCCCCC=CCC=CCCCCCCC(=O)O C20:2 (omega-9)(delta6)
- C20:3: AKA Mead acid
- C20:3: CCCCCCCCC=CCC=CCC=CCCCCCC(=O)O C20:2 (omega-9)(delta6)(delta5)
- C22:3: C(CCCCC/C=C\C/C=C\C/C=C\CCCCCCCC)(=O)O
- C22:3: Dihomo Mead's acid
- C18:1: AKA oleic acid
- C20:1: cis-gondoic acid
- C20:1: C20:1 (omega-9) aka eicosenoic acid
- C22:1: AKA Erucic acid
- C22:1: CCCCCCCCC=CCCCCCCCCCCCC(=O)O C22:1 (omega-9)
- C24:1: CCCCCCCCC=CCCCCCCCCCCCCCC(=O)O C24:1 (omega-9)
- C24:1: Nervonic acid
- C22:0: AKA Behenic Acid
- C24:0: AKA Lignoceric acid
- C28:0: AKA montanic acid (not mentioned in main article).
- C30:0: AKA melissic acid or triacontanoic acid not mentioned in main article).
- Fads2 ?: Annotated for gene, since:"Fatty acid desaturase 2 (FADS2) is encoded by the FADS2 gene, the associated enzyme is sometimes known as FADS2 as well.[5][6] Its main associated enzyme is Delta 6 desaturase (D6D) however the human enzyme been shown to also catalyze some delta-8 and delta-4 desaturases in spite of naming conventions."(source: Wikipedia)
- C18:3: AKA alpha-linolenic acid
- C18:3: CCCCCC=CCC=CCC=CCCCCC(=O)O gammaLinoleic Acid; C18:3 (omega 6)(delta6)
- C18:3: Pinolenic acid
- C20:3: bishomo-gamma-linolenic acid
- C20:3: Bishomopinolenic acid
- C20:4: AKA arachidonic acid
- C24:4: 9Z,12Z,15Z,18Z-Tetracosatetraenoic acid
- C24:5: 6Z,9Z,12Z,15Z,18Z-tetracosapentaenoic acid
- C22:5: AKA Docosapentaenoic acid
- C34:5: 16Z,19Z,22Z,25Z,28Z-tetratriacontapentaenoic acid
- C18:4: CCC=CCC=CCC=CCC=CCCCCC(=O)O C18:4(omega 3)(delta6)
- C18:4: Stearidonic acid
- C20:5: AKA eicosapentaenoic acid
- C22:5: Clupanodonic acid; DPA
- C24:5: CCC=CCC=CCC=CCC=CCC=CCCCCCCCC(=O)O C24:5(omega 3)(delta6)(delta5)
- C24:6: Nisinic acid; THA
- C22:6: AKA docosahexaenoic acid
- C20:3: Dihomo-alpha-linolenic acid
Literature for components:
- Elovl6: PMID 30728499
- Elovl5: PMID 30728499
References:
- Guillou H et al. (2010) The key roles of elongases and desaturases in mammalian fatty acid metabolism: Insights from transgenic mice. Prog Lipid Res. PMID 20018209
- Vriens K et al. (2019) Evidence for an alternative fatty acid desaturation pathway increasing cancer plasticity. Nature. PMID 30728499